Maintenance in Komagataella pastoris
Subsystem of Irani2015 - Genome-scale metabolic model of P.pastoris N-glycosylation (BioModels BIOMD0000001096), a genome-scale metabolic model of Komagataella pastoris. It holds 1 reaction.

reaction | equation | compartment | EC | gene rule | PMID
Maintenance | 2.26 ATP_C10H16N5O13P3 + 2.26 H2O_H2O -> 2.26 ADP_C10H15N5O10P2 + 2.26 Orthophosphate_H3O4P | cytosol | - | - | -